Monoacylglycerol

SwissLipids class SLM:000000403.
Abbreviation: MAG | MG
Parent class: Monoradylglycerols
Formula: C4H7O4R
SMILES: [*]OCC(CO[*])O[*]
ChEBI: CHEBI:17408
Subclasses: 2-acylglycerol; 1(3)-acylglycerol
Lipid structures in the class: 79